Candidate Homo sapiens genes, from OCR of the figure and alias matching: CXCR4, STAT3, CDK2, CCND1, CDK4

Caption: Schematic diagram showing the signaling regulation network of LRRC4/NGL-2 in glioma. LRRC4/NGL-2 can delay the cell cycle in late G1 by increasing the expression of cell cycle inhibitory molecules (p21, p27) and reducing the expression of cell cycle regulatory proteins (CyclinD1, CDK2, CyclinE, CDK4) via the inhibition of K-Ras/c-Raf/ERK/MAPK, PI-3K/AKT/NF- κB, p70S6/PKC and STAT3, and the upregulation of the JNK2/c-Jun/mp53 signaling pathway. LRRC4 /NGL-2 inhibits the expression of CXCR4 and SDF-1 alpha/CXCR4 axis-mediated downstream intracellular pathways leading to proliferate, chemotactic and invasive effects.
Paper: Function and mechanism of tumor suppressor gene LRRC4/NGL-2. Peiyao Li, et al. Mol Cancer. 2014;13:266. PMC4349622, Figure 2
Pathway figure: Schematic diagram showing the signaling regulation network of LRRC4/NGL-2 in glioma
